TOR2 (SGD:S000001686)
Organism: Saccharomyces cerevisiae S288C
Type: Gene Ontology causal activity model

Annotated activities:
- TOR2 acts in cytoskeleton organization [PMID 9475724]
- TOR2 acts in ribosome biogenesis [PMID 10198052]
- TOR2 acts in positive regulation of endocytosis [PMID 14593073]
- TOR2 acts in establishment or maintenance of actin cytoskeleton polarity [PMID 12408816]
- TOR2 acts in TOR signaling [PMID 12719473]
- TOR2 acts in negative regulation of autophagy (part of cellular response to nitrogen starvation) [PMID 9461583]
- TOR2 acts in positive regulation of Rho protein signal transduction [PMID 9038344]
- TOR2 acts in regulation of snRNA pseudouridine synthesis [PMID 27268497]
- TOR2 has protein binding; input AVO2 [PMID 12631735]
- TOR2 has protein binding; input AVO1 [PMID 12631735]
- TOR2 has protein binding; input TSC11 [PMID 12631735]
- TOR2 has protein binding; input LST8 [PMID 12631735]
- TOR2 has protein serine/threonine kinase activity; input YPK1 [PMID 22307609]
- TOR2 has protein serine/threonine kinase activity; input YPK2 [PMID 16055732]
Other statements:
- TOR2 (located in fungal-type vacuole membrane) [PMID 8846782]
- TOR2 (located in mitochondrion) [PMID 14576278]
- TOR2 (located in plasma membrane) [PMID 10973982]
- TOR2 (part of TORC1 complex) [PMID 12408816]
- TOR2 (part of TORC2 complex) [PMID 12408816]